Curated chemical-gene interactions, Comparative Toxicogenomics Database (part 27 of 37)
Organism: Rattus norvegicus

- [the compound co-treated with enzacamene co-treated with octylmethoxycinnamate co-treated with butylparaben co-treated with Androgen Antagonists co-treated with Acetaminophen] results in decreased expression of SYT6 mRNA (PMID 25607892)
- [the compound co-treated with Estradiol] results in increased expression of SYT7 mRNA (PMID 26496021)
- [the compound co-treated with tributyltin] results in decreased expression of SYTL4 mRNA (PMID 31129395)
- [the compound co-treated with bisphenol F co-treated with bisphenol S] results in decreased expression of SZRD1 mRNA (PMID 36041667)
- [the compound co-treated with Estradiol] results in increased expression of TAAR1 mRNA (PMID 26496021)
- [the compound co-treated with Estradiol] results in increased expression of TAAR2 mRNA (PMID 26496021)
- [the compound co-treated with Estradiol] results in increased expression of TAAR3 mRNA (PMID 26496021)
- [the compound co-treated with bisphenol F co-treated with bisphenol S] results in decreased expression of TACC1 mRNA (PMID 36041667)
- [the compound co-treated with Estradiol] results in increased expression of TACR1 mRNA (PMID 26496021)
- [the compound co-treated with Testosterone] results in increased expression of TACR1 mRNA (PMID 26496021)
- [the compound co-treated with Estradiol] results in decreased expression of TADA1 mRNA (PMID 26496021)
- [the compound co-treated with tributyltin] results in increased expression of TAF1A mRNA (PMID 31129395)
- [the compound co-treated with bisphenol F co-treated with bisphenol S] results in decreased expression of TAF8 mRNA (PMID 36041667)
- [the compound co-treated with Estradiol] results in decreased expression of TAGLN mRNA (PMID 26496021)
- [the compound co-treated with Diethylhexyl Phthalate co-treated with Dibutyl Phthalate] affects the methylation of TAMALIN promoter (PMID 23359474)
- [the compound co-treated with Estradiol] results in decreased expression of TANC2 mRNA (PMID 26496021)
- [the compound co-treated with tributyltin] results in decreased expression of TANGO6 mRNA (PMID 31129395)
- [the compound co-treated with bisphenol F co-treated with bisphenol S] results in decreased expression of TAP1 mRNA (PMID 36041667)
- [the compound co-treated with bisphenol F co-treated with bisphenol S] results in decreased expression of TAPBP mRNA (PMID 36041667)
- [the compound co-treated with Diethylhexyl Phthalate co-treated with Dibutyl Phthalate] affects the methylation of TARDBP promoter (PMID 23359474)
- [the compound co-treated with Estradiol] results in decreased expression of TARS1 mRNA (PMID 26496021)
- [the compound co-treated with Estradiol] results in increased expression of TAS2R119 mRNA (PMID 26496021)
- [the compound co-treated with tributyltin] results in decreased expression of TAS2R135 mRNA (PMID 31129395)
- [the compound co-treated with tributyltin] results in increased expression of TASOR2 mRNA (PMID 31129395)
- [the compound co-treated with Genistein] results in decreased methylation of TBC1D22B gene (PMID 28505145)
- the compound results in decreased expression of and results in decreased phosphorylation of TBC1D4 protein (PMID 28739533)
- [the compound co-treated with bisphenol F co-treated with bisphenol S] results in increased expression of TBCE mRNA (PMID 36041667)
- [the compound co-treated with Estradiol] results in decreased expression of TBRG4 mRNA (PMID 26496021)
- [the compound co-treated with Diethylhexyl Phthalate co-treated with Dibutyl Phthalate] affects the methylation of TBX2 promoter (PMID 23359474)
- [the compound co-treated with tributyltin] results in decreased expression of TBX20 mRNA (PMID 31129395)
- [the compound co-treated with Estradiol] results in increased expression of TC2N mRNA (PMID 26496021)
- [the compound co-treated with Estradiol] results in decreased expression of TCEAL1 mRNA (PMID 26496021)
- [the compound co-treated with bisphenol F co-treated with bisphenol S] results in increased expression of TCEAL5 mRNA (PMID 36041667)
- [the compound co-treated with Testosterone] results in increased expression of TCF23 mRNA (PMID 26496021)
- [the compound co-treated with tributyltin] results in decreased expression of TCF23 mRNA (PMID 31129395)
- [the compound co-treated with Estradiol] results in decreased expression of TCF7L2 mRNA (PMID 26496021)
- [the compound co-treated with Testosterone] results in increased expression of TCF7L2 mRNA (PMID 26496021)
- [the compound co-treated with Genistein] results in increased methylation of TCL1A gene (PMID 28505145)
- [the compound co-treated with bisphenol F co-treated with bisphenol S] results in increased expression of TCP1 mRNA (PMID 36041667)
- [the compound co-treated with Estradiol] results in decreased expression of TCP11X2 mRNA (PMID 26496021)
- [the compound co-treated with bisphenol F co-treated with bisphenol S] results in decreased expression of TDRD15 mRNA (PMID 36041667)
- [the compound co-treated with bisphenol F co-treated with bisphenol S] results in increased expression of TECR mRNA (PMID 36041667)
- [the compound co-treated with Testosterone] results in increased expression of TECRL2 mRNA (PMID 26496021)
- [the compound co-treated with bisphenol F co-treated with bisphenol S] results in decreased expression of TEDC2 mRNA (PMID 36041667)
- [the compound co-treated with Estradiol] results in increased expression of TEDDM3 mRNA (PMID 26496021)
- [the compound co-treated with Testosterone] results in increased expression of TEDDM3 mRNA (PMID 26496021)
- [the compound co-treated with Estradiol] results in decreased expression of TEF mRNA (PMID 26496021)
- [the compound co-treated with bisphenol F co-treated with bisphenol S] results in decreased expression of TEN1 mRNA (PMID 36041667)
- [the compound co-treated with Testosterone] results in decreased expression of TENM2 mRNA (PMID 26496021)
- [the compound co-treated with bisphenol F co-treated with bisphenol S] results in decreased expression of TENM4 mRNA (PMID 36041667)
- [the compound co-treated with Testosterone] results in increased expression of TENT5C mRNA (PMID 26496021)
- [the compound co-treated with Butter] affects the expression of TENT5D mRNA (PMID 28487351)
- [the compound co-treated with bisphenol F co-treated with bisphenol S] results in increased expression of TEPSIN mRNA (PMID 36041667)
- [the compound co-treated with bisphenol F co-treated with bisphenol S] results in increased expression of TESC mRNA (PMID 36041667)
- [the compound co-treated with bisphenol F co-treated with bisphenol S] results in decreased expression of TEX10 mRNA (PMID 36041667)
- [the compound co-treated with Estradiol] results in decreased expression of TEX2 mRNA (PMID 26496021)
- [the compound co-treated with tributyltin] results in decreased expression of TEX38 mRNA (PMID 31129395)
- 2-(2-amino-3-methoxyphenyl)-4H-1-benzopyran-4-one inhibits the reaction [the compound results in decreased expression of TF protein] (PMID 21574817)
- [the compound co-treated with bisphenol F co-treated with bisphenol S] results in increased expression of TF mRNA (PMID 36041667)
- [the compound co-treated with Estradiol] results in increased expression of TFCP2L1 mRNA (PMID 26496021)
- [the compound co-treated with bisphenol F co-treated with bisphenol S] results in decreased expression of TFPT mRNA (PMID 36041667)
- [the compound co-treated with Genistein] results in decreased methylation of TFPT gene (PMID 28505145)
- [the compound co-treated with tributyltin] results in increased expression of TGFA mRNA (PMID 31129395)
- 2-(2-amino-3-methoxyphenyl)-4H-1-benzopyran-4-one inhibits the reaction [the compound results in increased expression of TGFB1 mRNA] (PMID 27025157)
- 2-(2-amino-3-methoxyphenyl)-4H-1-benzopyran-4-one inhibits the reaction [the compound results in increased expression of TGFB1 protein] (PMID 27025157)
- [the compound co-treated with Dietary Fats] results in increased expression of TGFB1 mRNA (PMID 25112833)
- [the compound co-treated with Dietary Fats] results in increased expression of TGFB1 protein (PMID 25112833)
- [the compound co-treated with enzacamene co-treated with octylmethoxycinnamate co-treated with butylparaben co-treated with Androgen Antagonists co-treated with Acetaminophen] results in decreased expression of TGFB1 mRNA (PMID 25607892)
- Captopril inhibits the reaction [the compound results in increased expression of TGFB1 protein] (PMID 38027817)
- Fluvastatin inhibits the reaction [the compound results in increased expression of TGFB1 protein] (PMID 35465754)
- Fluvastatin promotes the reaction [taxifolin inhibits the reaction [the compound results in increased expression of TGFB1 protein]] (PMID 35465754)
- Fulvestrant inhibits the reaction [the compound results in increased expression of TGFB1 mRNA] (PMID 27025157)
- Fulvestrant inhibits the reaction [the compound results in increased expression of TGFB1 protein] (PMID 27025157)
- [icatibant co-treated with Captopril] inhibits the reaction [the compound results in increased expression of TGFB1 protein] (PMID 38027817)
- Losartan inhibits the reaction [the compound results in increased expression of TGFB1 protein] (PMID 38027817)
- Resveratrol inhibits the reaction [the compound analog results in increased expression of TGFB1 protein] (PMID 33582552)
- taxifolin inhibits the reaction [the compound results in increased expression of TGFB1 protein] (PMID 35465754)
- taxifolin promotes the reaction [Fluvastatin inhibits the reaction [the compound results in increased expression of TGFB1 protein]] (PMID 35465754)
- [the compound co-treated with Estradiol] results in decreased expression of TGM2 mRNA (PMID 26496021)
- [the compound co-treated with Testosterone] results in decreased expression of TGM4 mRNA (PMID 26496021)
- [the compound co-treated with bisphenol F co-treated with bisphenol S] results in increased expression of THEM6 mRNA (PMID 36041667)
- [the compound co-treated with bisphenol F co-treated with bisphenol S] results in decreased expression of THOP1 mRNA (PMID 36041667)
- [the compound co-treated with Estradiol co-treated with Thyroxine] results in increased expression of THRA mRNA (PMID 27993100)
- [the compound co-treated with Estradiol co-treated with Triiodothyronine] results in increased expression of THRA mRNA (PMID 27993100)
- [the compound co-treated with Estradiol] results in increased expression of THRA mRNA (PMID 27993100)
- [the compound co-treated with Thyroxine] results in increased expression of THRA mRNA (PMID 27993100)
- [the compound co-treated with Triiodothyronine] results in increased expression of THRA mRNA (PMID 27993100)
- Estradiol promotes the reaction [the compound results in decreased expression of THRA mRNA] (PMID 30099086)
- the compound binds to and results in decreased activity of THRB protein (PMID 15498886)
- [the compound co-treated with bisphenol F co-treated with bisphenol S] results in decreased expression of THRB mRNA (PMID 36041667)
- [the compound co-treated with Estradiol co-treated with Thyroxine] results in increased expression of THRB mRNA (PMID 27993100)
- [the compound co-treated with Estradiol co-treated with Triiodothyronine] results in increased expression of THRB mRNA (PMID 27993100)
- [the compound co-treated with Estradiol] results in increased expression of THRB mRNA (PMID 27993100)
- [the compound co-treated with Thyroxine] results in increased expression of THRB mRNA (PMID 27993100)
- [the compound co-treated with Triiodothyronine] results in increased expression of THRB mRNA (PMID 27993100)
- [the compound co-treated with Estradiol] results in decreased expression of THRSP mRNA (PMID 26496021)
- [the compound co-treated with Testosterone] results in increased expression of THRSP mRNA (PMID 26496021)
- [the compound co-treated with bisphenol F co-treated with bisphenol S] results in increased expression of THTPA mRNA (PMID 36041667)
- [the compound co-treated with Estradiol] results in decreased expression of THTPA mRNA (PMID 26496021)
- [the compound co-treated with bisphenol F co-treated with bisphenol S] results in increased expression of THY1 mRNA (PMID 36041667)
- [the compound co-treated with Estradiol] results in decreased expression of TIAM1 mRNA (PMID 26496021)
- [the compound co-treated with bisphenol F co-treated with bisphenol S] results in increased expression of TIAM2 mRNA (PMID 36041667)
- [the compound co-treated with Genistein] results in decreased methylation of TIMD2 gene (PMID 28505145)
- [the compound co-treated with bisphenol F co-treated with bisphenol S] results in increased expression of TIMM10 mRNA (PMID 36041667)
- [the compound co-treated with bisphenol F co-treated with bisphenol S] results in increased expression of TIMM23 mRNA (PMID 36041667)
- [the compound co-treated with bisphenol F co-treated with bisphenol S] results in decreased expression of TIMM9 mRNA (PMID 36041667)
- [the compound co-treated with Testosterone] results in increased expression of TIPARP mRNA (PMID 26496021)
- [the compound co-treated with tributyltin] results in increased expression of TIPINL1 mRNA (PMID 31129395)
- [the compound co-treated with Estradiol] results in increased expression of TIRAP mRNA (PMID 26496021)
- [Estradiol co-treated with the compound] results in decreased expression of TJP1 mRNA (PMID 27174447)
- [the compound co-treated with Estradiol] results in increased expression of TJP2 mRNA (PMID 26496021)
- [the compound co-treated with bisphenol F co-treated with bisphenol S] results in decreased expression of TKT mRNA (PMID 36041667)
- [the compound co-treated with Estradiol] results in decreased expression of TKT mRNA (PMID 26496021)
- [the compound co-treated with bisphenol F co-treated with bisphenol S] results in decreased expression of TLCD2 mRNA (PMID 36041667)
- [the compound co-treated with bisphenol F co-treated with bisphenol S] results in decreased expression of TLCD3B mRNA (PMID 36041667)
- [the compound co-treated with tributyltin] results in decreased expression of TLCD4 mRNA (PMID 31129395)
- [the compound co-treated with tributyltin] results in decreased expression of TLE7 mRNA (PMID 31129395)
- [the compound co-treated with Estradiol] results in increased expression of TLL1 mRNA (PMID 26496021)
- [the compound co-treated with Estradiol] results in increased expression of TLR4 mRNA (PMID 26496021)
- the compound promotes the reaction [Fructose results in increased expression of TLR4 protein] (PMID 31661889)
- Fructose promotes the reaction [the compound results in increased expression of TLR4 protein] (PMID 31661889)
- the compound inhibits the reaction [[Estradiol co-treated with Progesterone] results in increased expression of TLX1 mRNA] (PMID 18653720)
- [the compound co-treated with Testosterone] results in increased expression of TM2D2 mRNA (PMID 26496021)
- [the compound co-treated with bisphenol F co-treated with bisphenol S] results in increased expression of TM2D3 mRNA (PMID 36041667)
- [the compound co-treated with bisphenol F co-treated with bisphenol S] results in decreased expression of TM4SF19 mRNA (PMID 36041667)
- [the compound co-treated with bisphenol F co-treated with bisphenol S] results in decreased expression of TM7SF2 mRNA (PMID 36041667)
- [the compound co-treated with bisphenol F co-treated with bisphenol S] results in increased expression of TMBIM6 mRNA (PMID 36041667)
- [the compound co-treated with Testosterone] results in increased expression of TMC3 mRNA (PMID 26496021)
- [the compound co-treated with Genistein] results in decreased methylation of TMC4 gene (PMID 28505145)
- [the compound co-treated with bisphenol F co-treated with bisphenol S] results in decreased expression of TMC5 mRNA (PMID 36041667)
- [the compound co-treated with Estradiol] results in increased expression of TMCO4 mRNA (PMID 26496021)
- [the compound co-treated with bisphenol F co-treated with bisphenol S] results in increased expression of TMED3 mRNA (PMID 36041667)
- [the compound co-treated with Estradiol] results in decreased expression of TMED3 mRNA (PMID 26496021)
- [the compound co-treated with Testosterone] results in increased expression of TMED3 mRNA (PMID 26496021)
- [the compound co-treated with bisphenol F co-treated with bisphenol S] results in decreased expression of TMED9 mRNA (PMID 36041667)
- [the compound co-treated with Testosterone] results in increased expression of TMEFF1 mRNA (PMID 26496021)
- [the compound co-treated with Estradiol] results in decreased expression of TMEM106C mRNA (PMID 26496021)
- [the compound co-treated with bisphenol F co-treated with bisphenol S] results in increased expression of TMEM108 mRNA (PMID 36041667)
- [the compound co-treated with Diethylhexyl Phthalate co-treated with Dibutyl Phthalate] affects the methylation of TMEM119 promoter (PMID 23359474)
- [the compound co-treated with bisphenol F co-treated with bisphenol S] results in decreased expression of TMEM120A mRNA (PMID 36041667)
- [the compound co-treated with tributyltin] results in increased expression of TMEM128 mRNA (PMID 31129395)
- [the compound co-treated with bisphenol F co-treated with bisphenol S] results in increased expression of TMEM129 mRNA (PMID 36041667)
- [the compound co-treated with Testosterone] results in decreased expression of TMEM132E mRNA (PMID 26496021)
- [the compound co-treated with bisphenol F co-treated with bisphenol S] results in decreased expression of TMEM143 mRNA (PMID 36041667)
- [the compound co-treated with bisphenol F co-treated with bisphenol S] results in decreased expression of TMEM145 mRNA (PMID 36041667)
- [the compound co-treated with bisphenol F co-treated with bisphenol S] results in decreased expression of TMEM14A mRNA (PMID 36041667)
- [the compound co-treated with bisphenol F co-treated with bisphenol S] results in decreased expression of TMEM150B mRNA (PMID 36041667)
- [the compound co-treated with bisphenol F co-treated with bisphenol S] results in decreased expression of TMEM151A mRNA (PMID 36041667)
- [the compound co-treated with bisphenol F co-treated with bisphenol S] results in decreased expression of TMEM160 mRNA (PMID 36041667)
- [the compound co-treated with bisphenol F co-treated with bisphenol S] results in increased expression of TMEM163 mRNA (PMID 36041667)
- [the compound co-treated with bisphenol F co-treated with bisphenol S] results in increased expression of TMEM176B mRNA (PMID 36041667)
- [the compound co-treated with bisphenol F co-treated with bisphenol S] results in decreased expression of TMEM183A mRNA (PMID 36041667)
- [the compound co-treated with Estradiol] results in decreased expression of TMEM199 mRNA (PMID 26496021)
- [the compound co-treated with Testosterone] results in increased expression of TMEM208 mRNA (PMID 26496021)
- [the compound co-treated with tributyltin] results in decreased expression of TMEM213 mRNA (PMID 31129395)
- [the compound co-treated with Testosterone] results in increased expression of TMEM216 mRNA (PMID 26496021)
- [the compound co-treated with bisphenol F co-treated with bisphenol S] results in increased expression of TMEM218 mRNA (PMID 36041667)
- [the compound co-treated with Estradiol] results in decreased expression of TMEM218 mRNA (PMID 26496021)
- [the compound co-treated with Testosterone] results in decreased expression of TMEM229B mRNA (PMID 26496021)
- [the compound co-treated with bisphenol F co-treated with bisphenol S] results in increased expression of TMEM242 mRNA (PMID 36041667)
- [the compound co-treated with bisphenol F co-treated with bisphenol S] results in decreased expression of TMEM243 mRNA (PMID 36041667)
- [the compound co-treated with Diethylhexyl Phthalate co-treated with Dibutyl Phthalate] affects the methylation of TMEM245 promoter (PMID 23359474)
- [the compound co-treated with bisphenol F co-treated with bisphenol S] results in decreased expression of TMEM25 mRNA (PMID 36041667)
- [the compound co-treated with Testosterone] results in decreased expression of TMEM255A mRNA (PMID 26496021)
- [the compound co-treated with bisphenol F co-treated with bisphenol S] results in decreased expression of TMEM256 mRNA (PMID 36041667)
- [the compound co-treated with bisphenol F co-treated with bisphenol S] results in decreased expression of TMEM259 mRNA (PMID 36041667)
- [the compound co-treated with bisphenol F co-treated with bisphenol S] results in increased expression of TMEM260 mRNA (PMID 36041667)
- [the compound co-treated with Testosterone] results in increased expression of TMEM263 mRNA (PMID 26496021)
- [the compound co-treated with Testosterone] results in increased expression of TMEM267 mRNA (PMID 26496021)
- [the compound co-treated with bisphenol F co-treated with bisphenol S] results in decreased expression of TMEM269 mRNA (PMID 36041667)
- [the compound co-treated with Estradiol] results in increased expression of TMEM278 mRNA (PMID 26496021)
- [the compound co-treated with Testosterone] results in increased expression of TMEM278 mRNA (PMID 26496021)
- [the compound co-treated with bisphenol F co-treated with bisphenol S] results in decreased expression of TMEM30A mRNA (PMID 36041667)
- [the compound co-treated with Estradiol] results in increased expression of TMEM30B mRNA (PMID 26496021)
- [the compound co-treated with Diethylhexyl Phthalate co-treated with Dibutyl Phthalate] affects the methylation of TMEM33 promoter (PMID 23359474)
- [the compound co-treated with bisphenol F co-treated with bisphenol S] results in decreased expression of TMEM35A mRNA (PMID 36041667)
- [the compound co-treated with bisphenol F co-treated with bisphenol S] results in increased expression of TMEM44 mRNA (PMID 36041667)
- [the compound co-treated with Testosterone] results in decreased expression of TMEM47 mRNA (PMID 26496021)
- [the compound co-treated with bisphenol F co-treated with bisphenol S] results in increased expression of TMEM50B mRNA (PMID 36041667)
- [the compound co-treated with bisphenol F co-treated with bisphenol S] results in decreased expression of TMEM63C mRNA (PMID 36041667)
- [the compound co-treated with Estradiol] results in increased expression of TMEM63C mRNA (PMID 26496021)
- [the compound co-treated with bisphenol F co-treated with bisphenol S] results in decreased expression of TMEM70 mRNA (PMID 36041667)
- [the compound co-treated with tributyltin] results in increased expression of TMEM71 mRNA (PMID 31129395)
- [the compound co-treated with bisphenol F co-treated with bisphenol S] results in decreased expression of TMEM87A mRNA (PMID 36041667)
- [the compound co-treated with tributyltin] results in decreased expression of TMEM91 mRNA (PMID 31129395)
- [the compound co-treated with bisphenol F co-treated with bisphenol S] results in increased expression of TMEM98 mRNA (PMID 36041667)
- [the compound co-treated with Testosterone] results in increased expression of TMF1 mRNA (PMID 26496021)
- [the compound co-treated with Diethylhexyl Phthalate co-treated with Dibutyl Phthalate] affects the methylation of TMPO promoter (PMID 23359474)
- [the compound co-treated with Estradiol] results in decreased expression of TMPRSS11B mRNA (PMID 26496021)
- [the compound co-treated with Testosterone] results in decreased expression of TMPRSS11B mRNA (PMID 26496021)
- [the compound co-treated with Estradiol] results in increased expression of TMPRSS2 mRNA (PMID 26496021)
- [the compound co-treated with Estradiol] results in increased expression of TMSB4X mRNA (PMID 26496021)
- [the compound co-treated with Estradiol] results in increased expression of TMTC1 mRNA (PMID 26496021)
- [the compound co-treated with bisphenol F co-treated with bisphenol S] results in decreased expression of TMUB1 mRNA (PMID 36041667)
- [the compound co-treated with Estradiol] results in decreased expression of TMX2 mRNA (PMID 26496021)
- [the compound co-treated with tributyltin] results in decreased expression of TMX3 mRNA (PMID 31129395)
- 18alpha-glycyrrhetinic acid inhibits the reaction [the compound results in increased expression of TNF protein] (PMID 39722417)
- 4-(6-bromo-1,3-benzodioxol-5-yl)-3a,4,5,9b-3H-cyclopenta(c)quinoline inhibits the reaction [the compound results in increased expression of TNF mRNA] (PMID 30677511)
- [the compound co-treated with Dietary Fats] results in increased expression of TNF mRNA (PMID 25112833)
- [the compound co-treated with Dietary Fats] results in increased expression of TNF protein (PMID 25112833)
- [the compound co-treated with NG-Nitroarginine Methyl Ester] results in increased expression of TNF protein (PMID 32810514)
- the compound promotes the reaction [Fructose results in increased expression of TNF protein] (PMID 31661889)
- the compound promotes the reaction [NG-Nitroarginine Methyl Ester results in increased expression of TNF mRNA] (PMID 37718616, 38029875)
- the compound promotes the reaction [NG-Nitroarginine Methyl Ester results in increased expression of TNF protein] (PMID 37718616, 38029875)
- the compound results in increased expression of and results in increased secretion of TNF protein (PMID 32339907)
- [boric acid results in increased abundance of Boron] inhibits the reaction [the compound results in increased expression of TNF mRNA] (PMID 30997025)
- Captopril inhibits the reaction [the compound results in increased expression of TNF protein] (PMID 38027817)
- Fructose promotes the reaction [the compound results in increased expression of TNF protein] (PMID 31661889)
- Fulvestrant inhibits the reaction [the compound results in increased expression of TNF mRNA] (PMID 30677511)
- Grape Seed Proanthocyanidins inhibits the reaction [the compound results in increased expression of TNF mRNA] (PMID 34505250)
- [icatibant co-treated with Captopril] inhibits the reaction [the compound results in increased expression of TNF protein] (PMID 38027817)
- Losartan inhibits the reaction [the compound results in increased expression of TNF mRNA] (PMID 30677511)
- Losartan inhibits the reaction [the compound results in increased expression of TNF protein] (PMID 38027817)
- Luteolin inhibits the reaction [the compound results in decreased expression of TNF protein] (PMID 31091348)
- naringin inhibits the reaction [[the compound co-treated with NG-Nitroarginine Methyl Ester] results in increased expression of TNF protein] (PMID 32810514)
- naringin inhibits the reaction [the compound results in increased expression of TNF protein] (PMID 32428650, 32810514)
- naringin inhibits the reaction [[NG-Nitroarginine Methyl Ester co-treated with the compound] results in increased expression of TNF protein] (PMID 32172062, 32428650)
- [NG-Nitroarginine Methyl Ester co-treated with the compound] results in increased expression of TNF protein (PMID 32172062, 32428650)
- p-coumaric acid inhibits the reaction [the compound results in increased expression of TNF protein] (PMID 38513920)
- Phytochemicals inhibits the reaction [the compound results in increased expression of TNF mRNA] (PMID 22446810)
- Resveratrol inhibits the reaction [the compound results in decreased expression of TNF protein] (PMID 37570835)
- [the compound co-treated with Diethylhexyl Phthalate co-treated with Dibutyl Phthalate] affects the methylation of TNFAIP8 promoter (PMID 23359474)
- [the compound co-treated with tributyltin] results in increased expression of TNFRSF11B mRNA (PMID 31129395)
- [the compound co-treated with Diethylhexyl Phthalate co-treated with Dibutyl Phthalate] affects the methylation of TNFRSF12A promoter (PMID 23359474)
- [the compound co-treated with Estradiol] results in increased expression of TNFRSF13C mRNA (PMID 26496021)
- [the compound co-treated with bisphenol F co-treated with bisphenol S] results in decreased expression of TNFRSF21 mRNA (PMID 36041667)
- [the compound co-treated with bisphenol F co-treated with bisphenol S] results in decreased expression of TNFRSF26 mRNA (PMID 36041667)
- [the compound co-treated with Estradiol] results in increased expression of TNFRSF9 mRNA (PMID 26496021)
- [the compound co-treated with Testosterone] results in decreased expression of TNFSF15 mRNA (PMID 26496021)
- [the compound co-treated with Testosterone] results in decreased expression of TNFSF4 mRNA (PMID 26496021)
- [the compound co-treated with bisphenol F co-treated with bisphenol S] results in decreased expression of TNK2 mRNA (PMID 36041667)
- [the compound co-treated with Estradiol] results in decreased expression of TNNT2 mRNA (PMID 26496021)
- the compound inhibits the reaction [Estradiol results in decreased expression of TNP2 mRNA] (PMID 27174447)
- [the compound co-treated with Estradiol] results in decreased expression of TNPO2 mRNA (PMID 26496021)
- [the compound co-treated with bisphenol F co-treated with bisphenol S] results in decreased expression of TNPO3 mRNA (PMID 36041667)
- [the compound co-treated with Genistein] results in decreased methylation of TNRC18 gene (PMID 28505145)
- [the compound co-treated with bisphenol F co-treated with bisphenol S] results in increased expression of TNS3 mRNA (PMID 36041667)
- [the compound co-treated with tributyltin] results in increased expression of TOGARAM1 mRNA (PMID 31129395)
- [the compound co-treated with bisphenol F co-treated with bisphenol S] results in decreased expression of TOLLIP mRNA (PMID 36041667)
- [the compound co-treated with Diethylhexyl Phthalate co-treated with Dibutyl Phthalate] affects the methylation of TOMM40L promoter (PMID 23359474)
- [the compound co-treated with Estradiol] results in decreased expression of TOMM6 mRNA (PMID 26496021)
- [the compound co-treated with Estradiol] results in increased expression of TONSL mRNA (PMID 26496021)
- [the compound co-treated with Testosterone] results in decreased expression of TOP1 mRNA (PMID 26496021)
- [the compound co-treated with bisphenol F co-treated with bisphenol S] results in decreased expression of TOP3B mRNA (PMID 36041667)

Compound: bisphenol A (MeSH C006780)
